BCL9L: innate immunity interactions
Curated in InnateDB. Organism: Homo sapiens.

- EGR1 interacts with BCL9L (physical association; BCL9L dna). chromatin immunoprecipitation assay, lymphocyte, chronic myeloid leukemia cell line, PMID 20690147